Drug: Tokishigyakuto
KEGG drug D09081

[Properties]
- Component: Japanese angelica root, Cinnamon bark, Peony root, Akebia stem, Jujube, Asiasarum root, Glycyrrhiza

[Efficacy]
- Analgesic, Antidiarrheal

[Classification]
- Classification of Japanese OTC drugs > Kampo preparations > 78 Kampo formulas (210 formulas)
- Risk category of Japanese OTC drugs > Second-class OTC drugs > TCM formulas > Tokishigyakuto
- Traditional Chinese Medicine in Japan > Formulas > Formulas for warming the interior > Formulas for warming the interior

[Cross-references]
- PubChem: 96025762
